Reaction: chromopyrrolate (MNXM10963) + 3 NADH (MNXM10) + 2 O2 (MNXM735438) = 2 CO2 (MNXM13) + K-252c (MNXM739955) + 3 NAD(+) (MNXM8) + 3 H2O (WATER)
Not balanced or not checked.
Compounds:
- chromopyrrolate (MNXM10963; chebi:133898), C22H13N3O4, charge -2, SMILES O=C([O-])C1=C(C2=CNC3=C2C=CC=C3)C(C2=CNC3=C2C=CC=C3)=C(C(=O)[O-])N1
- NADH (MNXM10; chebi:57945), C21H27N7O14P2, charge -2, SMILES NC(=O)C1=CN([C@@H]2O[C@H](COP(=O)([O-])OP(=O)([O-])OC[C@H]3O[C@@H](N4C=NC5=C4N=CN=C5N)[C@H](O)[C@@H]3O)[C@@H](O)[C@H]2O)C=CC1
- O2 (MNXM735438; chebi:15379), O2, charge 0, SMILES O=O
- CO2 (MNXM13; chebi:16526), CO2, charge 0, SMILES O=C=O
- K-252c (MNXM739955; chebi:204201), C20H13N3O, charge 0, SMILES O=C1NCC2=C1C1=C(NC3=C1C=CC=C3)C1=C2C2=C(C=CC=C2)N1
- NAD(+) (MNXM8; chebi:57540), C21H26N7O14P2, charge -1, SMILES NC(=O)C1=CC=C[N+]([C@@H]2O[C@H](COP(=O)([O-])OP(=O)([O-])OC[C@H]3O[C@@H](N4C=NC5=C4N=CN=C5N)[C@H](O)[C@@H]3O)[C@@H](O)[C@H]2O)=C1
- H2O (WATER; mnx:WATER), H2O, charge 0, SMILES [H]O[H]

The same reaction in each source database:
- ModelSEED: 3 NADH + 2 O2 + 3 H+ + chromopyrrolate = 3 H2O + 3 NAD + 2 CO2 + K-252c

Names: RXN-10924.c

Source identifiers: ModelSEED rxn21220
MetaNetX MNXR175865
